Regulon: IolR regulon
Species: Caulobacter crescentus CB15
Database: CollecTF
Regulator gene: Q9A8Q6

Repressed targets (4):
- CC_1298: site GGACCATATGTTCCA at NC_002696.2:1444276-1444290, Ad-hoc qualitative phenotype observation, Beta-gal reporter assay, DNA-array expression analysis, Motif-discovery, Random mutagenesis, Site directed mutagenesis, PMID 19096521; site GGAATATGCGTTACA at NC_002696.2:1444335-1444349, Ad-hoc qualitative phenotype observation, DNA-array expression analysis, Motif-discovery, Random mutagenesis, PMID 19096521
- CC_0859: site GGAAATTTTCTTCCA at NC_002696.2:955826-955840, Ad-hoc qualitative phenotype observation, DNA-array expression analysis, Motif-discovery, Random mutagenesis, PMID 19096521; site GGAATTGTCGGTTCT at NC_002696.2:955796-955810, Ad-hoc qualitative phenotype observation, DNA-array expression analysis, Motif-discovery, Random mutagenesis, PMID 19096521; site GGCTGAAGCGTTCAA at NC_002696.2:955719-955733, Ad-hoc qualitative phenotype observation, DNA-array expression analysis, Motif-discovery, Random mutagenesis, PMID 19096521
- CC_1296: site GGAATTTTTGTTCCA at NC_002696.2:1443277-1443291, Ad-hoc qualitative phenotype observation, DNA-array expression analysis, Motif-discovery, Random mutagenesis, PMID 19096521; site CGACGAGCCGTTCCG at NC_002696.2:1443306-1443320, Ad-hoc qualitative phenotype observation, DNA-array expression analysis, Motif-discovery, Random mutagenesis, PMID 19096521; site AGAATATCTGTTCCG at NC_002696.2:1443346-1443360, Ad-hoc qualitative phenotype observation, DNA-array expression analysis, Motif-discovery, Random mutagenesis, PMID 19096521
- CC_1302: site GGACGAAACGGTCTG at NC_002696.2:1449703-1449717, Ad-hoc qualitative phenotype observation, DNA-array expression analysis, Motif-discovery, Random mutagenesis, PMID 19096521
